Reaction class: C1a-C1a:C1z+*-*+C2c:*-*; C1a-C1a:C1z+*-*+C2c:*-*; C1a-C1a:C1z+*-*+C2c:*-*; C1d-C2c:O1a-*:C1a+C1y+C5a-C1a+C2b+C1b; C1d-C2c:O7a-*:C1a+C1a+C2b-C1a+C1a+C2b; C1y-C1b:O1a-*:C1x+C1y-C1b+C2b; C1y-C2b:C1z-*:C1d+C1y-C2c+C1b; C1y-C2c:C1z+*-*+C1a:C1x+C1z-C1b+C2b; C1y-C2c:C1z+*-*+C1a:C2x+C2y-C1b+C2b; C1z-C1z:C2y+*-*+O2x:C1a+C1a+C5x-C1a+C1a+C1y; C1z-C2b:C1a+C1y-*+*:C1x+C1z-C1b+C2c; C1z-C2b:C1a+C1y-*+*:C1y+C5x-C2c+C1b; C1z-C2c:C1a+C1y+*-*+*+C1a:C1x+C1z-C1b+C2b; C2b-C1b:*-*:C2b+C5a-C2b+C1b; C2x-C1b:*-*:C1x+C2y-C1b+C2b; C2x-C1b:*-*:C1y+C2y-C2c+C1b; C2y-C1b:O1a-*:C2x+C5x-C1b+C1y; C2y-C2b:C1z-*:C1y+C2x-C2c+C1b; C5a-C1b:O5a-*:C1d+C2b-C2c+C1b; C5x-C1b:O5x-*:C1x+C1z-C1b+C2b; C5x-C1y:*-*:C1z+C2y+O5x-C1z+C1b+O2x; O5x-O2x:*-C1z:C5x-C1y
KEGG reaction class RC03124 (atom-type changes at the reaction centre, the different atoms and the matched atoms)

Substrate-product pairs:
(S)-2,3-Epoxysqualene / Cucurbitacin E

Reactions:
(S)-2,3-Epoxysqualene <=> Cucurbitacin E (R08378)
